methyldithiocarbamate
Danio rerio, Comparative Toxicogenomics Database, MeSH C008435

Methyldithiocarbamate results in increased expression of mRNA:
- akap12b, col5a2a, cpeb4a, cul3a, irf2bp2b, myl9b, ogdha, ppa1b, scinlb, ttn.1, ttn.2 (PMID 18648088)
- col2a1a, tbxta (PMID 16797628)

Methyldithiocarbamate affects the expression of mRNA:
- col2a1a (PMID 15201444)
- myod1 (PMID 16797628)

Methyldithiocarbamate results in decreased expression of mRNA:
- tnni2a.4, tph1b (PMID 18648088)
